Pathway figure: Diminished inhibin B (INHBB) expression activates the transforming growth factor‐B (TGF‐B) pathway to promote anoikis resistance and migration
Paper: Inhibin B suppresses anoikis resistance and migration through the transforming growth factor‐β signaling pathway in nasopharyngeal carcinoma. Guoying Zou, et al. Cancer Sci. 2018 Nov;109(11):3416-3427. PMC6215878, Figure 6
Text mining of the figure suggests these Homo sapiens genes: INHBB, CDH1, SMAD2, SMAD3, SMAD4

Caption: Diminished inhibin B (INHBB) expression activates the transforming growth factor‐β (TGF‐β) pathway to promote anoikis resistance and migration. Schematic of diminished INHBB reprogramming by activation of the TGF‐β pathway in anoikis‐resistant cells, accelerating the anoikis sensibility and DNA synthesis of cells, promoting the proliferation of cells and the growth of the tumor, inducing epithelial‐mesenchymal transition (EMT) changes to enhance motor abilities of tumor cells, upregulating matrix metallopeptidase‐9 (MMP‐9) and vascular endothelial growth factor‐A (VEGF‐A), and improving tumor invasion and metastasis
